Schematic model of WNT7B signaling in CRPC cells and osteoblasts
Role of WNT7B-induced Noncanonical Pathway in Advanced Prostate Cancer. Dali Zheng, et al. Mol Cancer Res. ;11(5):482-493. PMC4141540, Figure 7

Automatic matches of the figure's words to Homo sapiens gene names (unchecked): WNT7B, AR, MARCKS
